pectin degradation locus of Bacteroides ovatus (PUL0418)

Experimentally studied polysaccharide utilization locus (dbCAN-PUL).
Substrate: pectin
Direction: degradation
Organism: Bacteroides ovatus
Genome: AAXF02000047.1, 50166-64939
Loci: BACOVA_02051-BACOVA_02059
Evidence: microarray
PMID: 22205877
CAZyme families: CE1
Paper: Recognition and degradation of plant cell wall polysaccharides by two human gut symbionts. 22205877, PLoS Biol. 2011 Dec;9(12):e1001221. doi: 10.1371/journal.pbio.1001221. Epub 2011 Dec 20.

Symbiotic bacteria inhabiting the human gut have evolved under intense pressure to utilize complex carbohydrates, primarily plant cell wall glycans in our diets. These polysaccharides are not digested by human enzymes, but are processed to absorbable short chain fatty acids by gut bacteria. The Bacteroidetes, one of two dominant bacterial phyla in the adult gut, possess broad glycan-degrading abilities. These species use a series of membrane protein complexes, termed Sus-like systems, for catabolism of many complex carbohydrates. However, the role of these systems in degrading the chemically diverse repertoire of plant cell wall glycans remains unknown. Here we show that two closely related human gut Bacteroides, B. thetaiotaomicron and B. ovatus, are capable of utilizing nearly all of the major plant and host glycans, including rhamnogalacturonan II, a highly complex polymer thought to be recalcitrant to microbial degradation. Transcriptional profiling and gene inactivation experiments revealed the identity and specificity of the polysaccharide utilization loci (PULs) that encode individual Sus-like systems that target various plant polysaccharides. Comparative genomic analysis indicated that B. ovatus possesses several unique PULs that enable degradation of hemicellulosic polysaccharides, a phenotype absent from B. thetaiotaomicron. In contrast, the B. thetaiotaomicron genome has been shaped by increased numbers of PULs involved in metabolism of host mucin O-glycans, a phenotype that is undetectable in B. ovatus. Binding studies of the purified sensor domains of PUL-associated hybrid two-component systems in conjunction with transcriptional analyses demonstrate that complex oligosaccharides provide the regulatory cues that induce PUL activation and that each PUL is highly specific for a defined cell wall polymer. These results provide a view of how these species have diverged into different carbohydrate niches by evolving genes that target unique suites of available polysaccharides, a theme that likely applies to disparate bacteria from the gut and other habitats.

Genes in order:

BACOVA_02051, 1-2871 (+): transporter, TC 1.B.14.6.1
BACOVA_02052, 2887-4416 (+): SusD family protein
BACOVA_02053, 4476-6440 (+): hypothetical protein
BACOVA_02054, 6453-8060 (+): hypothetical protein
BACOVA_02055, 8067-9614 (+): hypothetical protein
BACOVA_02056, 9627-11225 (+): CAZyme, CE1
BACOVA_02057, 11227-12747 (+): CAZyme, CE1
BACOVA_02058, 12817-13773 (+): fatty acid elongase 3-ketoacyl-CoA synthase 1
BACOVA_02059, 13797-14774 (+): fibronectin type III domain protein